Brain regions
Organism: Homo sapiens
Source: UniProt tissue, tissue

Members (7):
- CACNA2D4, GPER1, GPR173, GPR27, GPR85, OSTN, RXFP3